mfn2 (ZFIN:ZDB-GENE-081105-44)
GO-CAM causal activity model. Organism: Danio rerio.

Annotated activities:
- mfn2 acts causally upstream of or within neuromuscular junction development [mutant phenotype: PMID 20951042]
- mfn2 acts causally upstream of or within axonal transport of mitochondrion [mutant phenotype: PMID 23840650]
- mfn2 acts causally upstream of or within axonogenesis [mutant phenotype: PMID 20951042]
- mfn2 acts causally upstream of or within hemopoiesis [mutant phenotype: PMID 25010335]